A KEGG ortholog group

Pathways:
  Cytokine-cytokine receptor interaction (map04060)

Functional classification:
  KEGG Orthology (KO) > Brite Hierarchies > Protein families: signaling and cellular processes > Cytokine receptors
  Cytokine receptors > Interleukin receptor families > IL1 receptor family

This ortholog is interleukin 1 receptor-like 1.
KEGG ortholog K05171
Symbol: IL1RL1, ST2

Genes in model organisms:
  Homo sapiens (human): IL33R
  Mus musculus (house mouse): Il1rl1
  Rattus norvegicus (rat): Il1rl1
  Danio rerio (zebrafish): il1rl1

References:
  O'Neill LA. The interleukin-1 receptor/Toll-like receptor superfamily: 10 years of progress. Immunol Rev 226:10-8 (2008) doi:10.1111/j.1600-065X.2008.00701.x
